Pathway figure: NOTCH signaling pathway, ligands, and inhibitors
Paper: NOTCH Signaling in Mantle Cell Lymphoma: Biological and Clinical Implications. Leigh Deshotels, et al. Int J Mol Sci. 2023 Jun;24(12). PMC10299455, F2
Candidate Homo sapiens genes, from OCR of the figure and alias matching: RBPJ, MYC, HES1, HEY, LYN, FYN, BLK

Caption: The NOTCH signaling pathway, ligands, and inhibitors. After binding to a cellular ligand, the NOTCH receptor is cleaved by a gamma secretase, allowing the nuclear translocation of the NICD, a process known as transactivation. Following nuclear translocation, the NICD induces the transcription of NOTCH target genes through its interaction with the DNA-binding partner RBPJ. NOTCH inhibitors tested in MCL are depicted in red. Created with BioRender.com, accessed on 5 June 2023
